Triiodothyronine
Danio rerio, Comparative Toxicogenomics Database, MeSH D014284

Triiodothyronine results in increased expression of mRNA:
- alox12, anxa1b, anxa3a, asph, BA2, calua, cbsb, cd248a, cnmd, cyp26a1, dlx3b, edem1, egfl7, ehd2b, epd, fkbp10b, frzb, hbbe2, icn, lox, mgp, mmp14a, mmp14b, mmp2, myf5, MYL2, opn1lw1, pitpnaa, ptgdsb.1, rcn3, retsat.2, tgfb1a, thbs3a, thraa, tp63, tyr (PMID 22281776)
- ak4, b2m, bnip3lb, cox6a2, cthrc1a, dio3a, dio3b, emp3b, fkbp5, fstl1a, gclm, hbba2, HBZ, higd1a, il17ra1a, klf5a, nfil3-6, opn1lw2, phlda2, plp1b, smtnl2, tmem229b (PMID 29458080)
- c1d, hdac3, ncor1, ncor2, ppargc1a, thraa (PMID 23306105)
- nr3c1, nr3c2, tshba (PMID 21684237)
- slc5a5, thpo, tshba (PMID 26397822)
- opn1mw2, pde6ha (PMID 36574878)
- thrb (PMID 25544063)

Triiodothyronine results in decreased expression of mRNA:
- atoh7, bmal2, exorh, grk7a, grk7b, guca1aa, guca1b, hbae1.1, hbae3, hbbe3, opn1mw1, opn1sw2, pde6a, pde6c, per2, rs1a, tfa (PMID 22281776)
- crhb, dio1, dio2, tg, ugt1ab (PMID 26397822)
- arr3a, opn1sw1, thrb (PMID 36574878)
- gch2, rsrp1, tmem130 (PMID 29458080)
- tshba (PMID 22571824)

Triiodothyronine binds to protein:
- thraa (PMID 22086976)
- thrb (PMID 29409039)

Triiodothyronine affects the expression of mRNA:
- thraa, thrb (PMID 21684237)

Interactions in context:
- Triiodothyronine inhibits the reaction [[6-fluorotestosterone co-treated with Norgestrel] binds to and results in increased activity of AR protein] (PMID 33049310)
- Triiodothyronine affects the reaction [bisphenol S affects the expression of ARR3A mRNA] (PMID 36574878)
- [Triiodothyronine co-treated with bisphenol S] results in decreased expression of DIO2 mRNA (PMID 36574878)
- [Triiodothyronine co-treated with bisphenol S] results in increased expression of DIO3B mRNA (PMID 36574878)
- Triiodothyronine binds to and results in increased activity of ESR1 protein (PMID 33049310)
- Triiodothyronine binds to and results in increased activity of ESR2A protein (PMID 33049310)
- Triiodothyronine binds to and results in increased activity of ESR2B protein (PMID 33049310)
- GPER1 protein affects the chemical synthesis of Triiodothyronine (PMID 29065151)
- bisphenol A promotes the reaction [Triiodothyronine results in decreased expression of HBAE3 mRNA] (PMID 22281776)
- bisphenol A inhibits the reaction [Triiodothyronine results in increased expression of NR3C1 mRNA] (PMID 21684237)
- bisphenol A inhibits the reaction [Triiodothyronine results in increased expression of NR3C2 mRNA] (PMID 21684237)
- bisphenol A promotes the reaction [Triiodothyronine results in increased expression of OPN1LW1 mRNA] (PMID 22281776)
- Triiodothyronine inhibits the reaction [bisphenol S results in decreased expression of OPN1LW1 mRNA] (PMID 36574878)
- Triiodothyronine inhibits the reaction [bisphenol S results in decreased expression of OPN1MW2 mRNA] (PMID 36574878)
- Triiodothyronine affects the reaction [bisphenol S affects the expression of OPN1SW1 mRNA] (PMID 36574878)
- [Triiodothyronine co-treated with bisphenol S] results in decreased expression of OPN1SW2 mRNA (PMID 36574878)
- Triiodothyronine affects the reaction [bisphenol S affects the expression of PDE6HA mRNA] (PMID 36574878)
- Triiodothyronine binds to and results in increased activity of PPARG protein (PMID 33049310)
- tetrabromobisphenol A inhibits the reaction [Triiodothyronine binds to THRA protein] (PMID 22086976)
- bisphenol A inhibits the reaction [Triiodothyronine affects the expression of THRAA mRNA] (PMID 21684237)
- Triiodothyronine binds to and results in increased activity of THRAA protein (PMID 33049310)
- [Triiodothyronine co-treated with bisphenol S] results in increased expression of THRAA mRNA (PMID 36574878)
- 2,2',4,4'-tetrabromodiphenyl ether metabolite inhibits the reaction [Triiodothyronine binds to THRB protein] (PMID 29409039)
- 2,4,6-tribromophenol inhibits the reaction [Triiodothyronine binds to THRB protein] (PMID 29409039)
- 2,4,6-trichlorophenol inhibits the reaction [Triiodothyronine binds to THRB protein] (PMID 29409039)
- 2,4,6-triiodophenol inhibits the reaction [Triiodothyronine binds to THRB protein] (PMID 29409039)
- 6-OH-BDE-47 inhibits the reaction [Triiodothyronine binds to THRB protein] (PMID 29409039)
- bisphenol A analog inhibits the reaction [Triiodothyronine binds to THRB protein] (PMID 29409039)
- bisphenol AF inhibits the reaction [Triiodothyronine binds to THRB protein] (PMID 29409039)
- bisphenol A inhibits the reaction [Triiodothyronine affects the expression of THRB mRNA] (PMID 21684237)
- bisphenol A inhibits the reaction [Triiodothyronine results in increased expression of THRB mRNA] (PMID 25544063)
- bisphenol S analog inhibits the reaction [Triiodothyronine binds to THRB protein] (PMID 29409039)
- bisphenol S inhibits the reaction [Triiodothyronine binds to THRB protein] (PMID 29409039)
- Fluorobenzenes inhibits the reaction [Triiodothyronine binds to THRB protein] (PMID 29409039)
- pentabromophenol inhibits the reaction [Triiodothyronine binds to THRB protein] (PMID 29409039)
- tetrabromobisphenol A inhibits the reaction [Triiodothyronine binds to THRB protein] (PMID 29409039)
- tetrachlorodian analog inhibits the reaction [Triiodothyronine binds to THRB protein] (PMID 29409039)
- Thyroxine inhibits the reaction [Triiodothyronine binds to THRB protein] (PMID 29409039)
- Triclosan inhibits the reaction [Triiodothyronine binds to THRB protein] (PMID 29409039)
- Triiodothyronine binds to and results in increased activity of THRB protein (PMID 33049310)
- bisphenol A inhibits the reaction [Triiodothyronine results in increased expression of TSHB mRNA] (PMID 21684237)

Effects on cell and tissue processes:
- Triiodothyronine affects embryonic body morphogenesis, in Body Regions (PMID 27107150)
- Triiodothyronine results in increased growth involved in heart morphogenesis, in Heart (PMID 27107150)
- Triiodothyronine affects larval development, in Body Regions (PMID 31121238)
- Triiodothyronine affects larval development, in Animal Fins (PMID 31121238)
- Triiodothyronine affects larval development, in Facial Bones (PMID 31121238)
- Triiodothyronine affects the reaction [bisphenol S results in increased larval locomotory behavior], in Embryo, Nonmammalian (PMID 36574878)
- Triiodothyronine results in decreased larval locomotory behavior, in Embryo, Nonmammalian (PMID 36574878)
- [[Ethylenethiourea co-treated with Chlorpyrifos] results in increased negative regulation of thyroid hormone generation] which results in decreased abundance of Triiodothyronine, in Tissues (PMID 32738127)
- [[Ethylenethiourea co-treated with Chlorpyrifos] results in increased negative regulation of thyroid hormone generation] which results in decreased abundance of Triiodothyronine, in Liver (PMID 32738127)
- Triiodothyronine affects otic vesicle development, in Embryo, Nonmammalian (PMID 26433919)
- Triiodothyronine affects phototaxis (PMID 31121238)
- [Triiodothyronine affects phototaxis] which affects swimming behavior (PMID 31121238)
- Triiodothyronine results in decreased pigmentation, in Embryo, Nonmammalian, Body Regions (PMID 26433919)
- Triiodothyronine results in increased positive regulation of heart rate, in Embryo, Nonmammalian (PMID 29065151)
- [Chlorpyrifos results in increased positive regulation of thyroid hormone generation] which results in increased abundance of Triiodothyronine, in Tissues (PMID 32738127)
- [Ethylenethiourea results in increased positive regulation of thyroid hormone generation] which results in increased abundance of Triiodothyronine, in Tissues (PMID 32738127)
- [Ethylenethiourea results in increased positive regulation of thyroid hormone generation] which results in increased abundance of Triiodothyronine, in Liver (PMID 32738127)
- [tris(2-butoxyethyl) phosphate results in increased positive regulation of thyroid hormone generation] which results in increased abundance of Triiodothyronine, in Embryo, Nonmammalian (PMID 28772162)
- [2,2',4,4',5-brominated diphenyl ether affects regulation of thyroid hormone generation] which results in increased abundance of Triiodothyronine, in Blood (PMID 30978398)
- [Triiodothyronine affects visual behavior] which affects swimming behavior (PMID 31121238)
- [bisphenol A results in increased thyroid hormone generation] which results in increased abundance of Triiodothyronine, in Embryo, Nonmammalian (PMID 30639807)
- [bisphenol S affects thyroid hormone generation] which results in decreased abundance of Triiodothyronine, in Embryo, Nonmammalian, Eye (PMID 36574878)
- [bisphenol S results in increased thyroid hormone generation] which results in increased abundance of Triiodothyronine, in Embryo, Nonmammalian (PMID 30639807)
- [decabromobiphenyl ether affects thyroid hormone generation] which results in increased abundance of Triiodothyronine, in Tissues (PMID 31188578)
- [decabromodiphenyl ethane results in increased thyroid hormone generation] which results in increased abundance of Triiodothyronine, in Tissues (PMID 31188578)
- [tebuconazole affects thyroid hormone generation] which results in increased abundance of Triiodothyronine, in Embryo, Nonmammalian (PMID 36640570)
- [tris(1,3-dichloro-2-propyl)phosphate affects thyroid hormone generation] which results in decreased abundance of Triiodothyronine, in Plasma (PMID 26356387)
- [bifenthrin affects thyroid hormone metabolic process] which results in increased abundance of Triiodothyronine, in Embryo, Nonmammalian (PMID 34979316)
- [bisphenol AF affects thyroid hormone metabolic process] which results in decreased abundance of Triiodothyronine, in Embryo, Nonmammalian (PMID 35131240)
- [Chlorpyrifos affects thyroid hormone metabolic process] which results in decreased abundance of Triiodothyronine, in Ovary (PMID 36769379)
- [Chlorpyrifos affects thyroid hormone metabolic process] which results in increased abundance of Triiodothyronine, in Testis (PMID 34571837)
- [Dichlorodiphenyl Dichloroethylene affects thyroid hormone metabolic process] which results in decreased abundance of Triiodothyronine, in Embryo, Nonmammalian (PMID 31518776)
- [Fluoxetine affects thyroid hormone metabolic process] which results in decreased abundance of Triiodothyronine, in Embryo, Nonmammalian (PMID 39875209)
- [o,p'-DDT affects thyroid hormone metabolic process] which results in increased abundance of Triiodothyronine, in Embryo, Nonmammalian (PMID 31518776)
- [tebuconazole affects thyroid hormone metabolic process] which results in increased abundance of Triiodothyronine, in Embryo, Nonmammalian (PMID 34979316)
- [thifluzamide affects thyroid hormone metabolic process] which results in decreased abundance of Triiodothyronine, in Body Regions (PMID 34635929)
- [trifloxystrobin affects thyroid hormone metabolic process] which results in decreased abundance of Triiodothyronine, in Embryo, Nonmammalian (PMID 37011514)
- [triphenyltin affects thyroid hormone metabolic process] which results in decreased abundance of Triiodothyronine, in Body Regions (PMID 32173372)
- [triphenyltin chloride affects thyroid hormone metabolic process] which results in decreased abundance of Triiodothyronine, in Body Regions (PMID 32525014)
- Zearalenone affects the reaction [[trifloxystrobin affects thyroid hormone metabolic process] which results in decreased abundance of Triiodothyronine], in Embryo, Nonmammalian (PMID 37011514)
- Triiodothyronine affects visual behavior (PMID 31121238)
